Organism: Candida albicans SC5314
Source: YEASTRACT+
Targets: 1228 genes: 0 with DNA binding evidence, 1228 with expression evidence, 0 with both
Sign: positive means that the factor raises the gene's expression

Microarray analysis - wt vs TF mutant (indirect evidence; PMID 18653474). Strain SC5314. Condition: 20 mM acetic acid. Genes positively regulated (58):
AAF1, BCR1, C1_01130W_A, GAC1, C1_05200C_A, C1_05540C_A, C1_09210C_A, HNV1, C1_10360C_A, C1_10510W_A, C1_11850W_A, C1_12470W_A, C2_00540W_A, C2_08700C_A, C3_00010C_A, C3_06270C_A, C4_02520C_A, C4_03710C_A, C5_04980W_A, CMI1, C7_00350C_A, C7_01670W_A, C7_01960W_A, C7_04090C_A, CDC50,
CR_02510W_A, CR_03250C_A, CR_03470W_A, CR_06790C_A, CR_07190W_A, CR_09670C_A, EBP1, ERO1, FGR43, FRE3, FUR1, GEF2, HGT10, HSP21, LEU3, MRF1, MSN5, NCE103, PAN6, PHO114, PMC1, PRN1, PRP22, PTP2, ROA1,
RPN4, SKO1, SMF3, SOU1, SSC1, STP4, TRA1, YTA6

Microarray analysis - WT vs TF Deletion (indirect evidence; PMID 18653474). Strain CaI8+CIp10. Condition: Cells were cultured in 50 ml SC-pH3.0 to a cell density of 1x10^7 cells per ml and then treated with 20 mM acetic acid for 300 min. Transcription factor gene deletion. Genes negatively regulated (503):
AAH1, AAT1, ACH1, ACO2, ADK1, AHP2, ANB1, ARC19, ARF2, ARF3, ARP1, ARV1, ASC1, ATO1, ATO2, ATO5, ATP16, ATP18, ATP3, ATP4, ATP5, AVT7, BAS1, BAT22, BGL2,
BUB2, C1_00100C_A, C1_00460W_A, C1_00790W_A, C1_00810W_A, C1_00860W_A, C1_01010W_A, TSC13, C1_01340C_A, C1_01490W_A, C1_01580W_A, C1_02090C_A, C1_02290C_A, C1_02330C_A, C1_02890C_A, C1_02950W_A, C1_03600W_A, C1_03620C_A, C1_03940W_A, C1_04200C_A, C1_04430C_A, C1_04980C_A, C1_05630C_A, C1_05800C_A, C1_06000W_A,
QCR10, C1_06890C_A, RTT102, C1_07560W_A, C1_07950C_A, C1_08110W_A, C1_08840W_A, C1_08890C_A, C1_08920W_A, C1_09430W_A, C1_10280C_A, C1_11020W_A, C1_11090C_A, C1_11100W_A, C1_11110C_A, C1_11270W_A, C1_11570W_A, C1_11800C_A, CWP419, C1_12140W_A, C1_13190W_A, C1_13810W_A, C1_14020W_A, C1_14080W_A, C1_14090W_A,
C1_14160W_A, LSM5, C1_14500C_A, C2_00110W_A, C2_00640W_A, C2_00770W_A, C2_00790C_A, C2_01030W_A, C2_01680C_A, C2_01690W_A, C2_02220C_A, C2_02270C_A, C2_02390W_A, C2_02530W_A, SDH8, C2_02630W_A, C2_02790C_A, C2_03560C_A, C2_04000C_A, C2_05490W_A, C2_05710C_A, C2_05800C_A, C2_05990C_A, C2_06040C_A, YHC1,
C2_06920C_A, C2_07190C_A, C2_07550W_A, C2_08170W_A, C2_08460C_A, C2_08580W_A, C2_08650W_A, C2_08660C_A, C2_09000C_A, C2_09590C_A, C2_09610W_A, C2_09810C_A, C2_10020C_A, MET32, C3_00170C_A, C3_00440W_A, C3_00510W_A, C3_00530C_A, C3_01280W_A, C3_01420C_A, PMP3, C3_02190C_A, C3_02250C_A, C3_02360C_A, C3_02580C_A,
C3_02900W_A, C3_03000W_A, C3_03200C_A, C3_03430C_A, C3_03470W_A, C3_03840C_A, C3_04120C_A, C3_05120C_A, C3_05140C_A, C3_05450C_A, C3_05540C_A, C3_06390W_A, C3_06400C_A, C3_06490W_A, C3_06760W_A, IML3, C3_06990W_A, C3_07580W_A, C3_07690C_A, C3_07800C_A, C3_07820W_A, C3_07900C_A, C3_07940W_A, C4_00170W_A, C4_00230W_A,
C4_00330C_A, C4_00810C_A, C4_00820W_A, C4_00920C_A, C4_01140C_A, C4_01990W_A, C4_02150C_A, C4_02340W_A, C4_02720C_A, C4_03500C_A, C4_03530W_A, C4_04130W_A, C4_04800W_A, C4_04820C_A, C4_04970C_A, C4_04990C_A, C4_05080C_A, C4_05380C_A, C4_05850C_A, C4_06040W_A, C4_06240W_A, C4_07060W_A, C4_07140W_A, C5_00130C_A, C5_00140C_A,
C5_00320W_A, C5_00550C_A, C5_01000C_A, C5_01420W_A, C5_01550C_A, C5_01560C_A, INP54, C5_02040W_A, C5_02520W_A, C5_02740W_A, C5_03480C_A, C5_03910C_A, C5_04410C_A, C5_05200C_A, COR1, C6_00240C_A, C6_00920W_A, AEP1, C6_01090C_A, C6_01210W_A, GBU1, C6_01750C_A, C6_01960W_A, C6_02140W_A, C6_02740W_A,
C6_02980C_A, C6_03540W_A, CCZ1, C6_03620C_A, C6_03730C_A, C6_04180W_A, C6_04250W_A, C6_04340W_A, C6_04470C_A, C6_04560W_A, C7_00140C_A, C7_00210C_A, C7_00380W_A, C7_01190W_A, C7_01600W_A, C7_02340C_A, C7_03370C_A, C7_03680W_A, C7_03860W_A, C7_03980W_A, CAT2, CDC28, CDR11, CEF3, CFL4,
CHS1, CHS3, CHT2, CIRT4B, CIS2, CIT1, CNB1, COF1, COX13, COX4, COX5, COX8, COX9, CPR3, CRC1, CRH12, CR_00160C_A, CR_00310C_A, CR_00460C_A, CR_00490W_A, CR_01100C_A, CR_01410C_A, BIO4, CR_01950W_A, CR_02100C_A,
CR_02120C_A, CR_02880W_A, CR_03020C_A, CR_03080C_A, CR_04020C_A, CR_04140W_A, CR_04230W_A, RON1, CR_04370W_A, CR_04580W_A, CR_04650W_A, CR_04730W_A, CR_04940W_A, CR_05140W_A, CR_05200C_A, CR_05480W_A, CR_06510W_A, CR_06530W_A, CR_07080W_A, CR_08380C_A, CR_08400C_A, CR_08470W_A, CR_08640C_A, CR_08720W_A, CR_08930C_A,
CR_10600C_A, SMD1, CSA1, CSA2, CTN1, CTP1, CUP5, CUP9, CYP1, CYP5, DAC1, DAG7, DBP7, DCW1, DDC1, DIT2, DLD1, DPM2, DPM3, DPP3, DQD1, DUS4, EAP1, ECM33, ECM331,
EGD1, EGD2, EIF4E, EMP70, ERG12, ERG28, ERG4, FEN12, FESUR1, FGR51, FMP45, FRE10, FUM12, GAR1, GCV2, GCV3, GIG1, GLG2, GPI8, GUA1, GYP5, HAK1, HAM1, HAP43, HET1,
HFL1, HHF1, HHF22, HHT21, HMG1, HNM1, HTA1, HTB1, HTS1, HWP2, IDI1, IFM1, ILV5, IPP1, ISU1, KGD1, KNS1, KRE9, LAG1, LCB2, LEU2, LPT1, LSM6, LYS14, LYS5,
MAE1, MCI4, MCR1, MCT1, MDH1-1, MED19, MET15, MET6, MIM1, MIR1, MLT1, MMD1, MRPL8, MSH6, MTG1, MTR2, MVD, NAG3, NAT2, NBN1, NCE102, NCS2, NOP1, NOP10, NTF2,
NUF2, OGG1, PAD1, PET9, PGA10, PGA13, PGA14, PGA17, PGA33, PGA59, PGA7, PIN3, PMA1, PMT1, PMT6, POL30, PPT2, PRR2, QCR8, QCR9, RBP1, RBR1, RBR3, RBT5, RCA1,
RCE1, RCN1, RHO1, RIB4, RIB5, RIM1, RIP1, ROM2, RPA135, RPB11, RPB7, RPL10, RPL11, RPL12, RPL16A, RPL18, RPL19A, RPL21A, RPL25, RPL30, RPL32, RPL37B, RPL42, RPL43A, RPL9B,
RPP1A, RPP1B, RPP2A, RPP2B, RPS1, RPS10, RPS13, RPS14B, RPS15, RPS16A, RPS18, RPS19A, RPS21B, RPS23A, RPS24, RPS25B, RPS26A, RPS27, RPS30, RVS161, SAM2, SAP99, SBA1, SCS7, SDH4,
SEC1, SEC12, SEC14, SEC3, SEC61, SFT1, SLD5, SLP2, SMT3, SMX4, SNO1, SNP3, SNQ2, SNZ1, SOD1, SOD2, SPE3, SPL1, SSF1, SSH1, STE24, STT3, SYS1, TIM22, TIM54,
TMA19, TPO2, TPO4, TRM1, TRM2, TRM9, TRP1, TRP99, TRS33, TRX1, TSA1, TTR1, UBI3, UCF1, URA7, UTP15, VAN1, VID21, VMA11, VPS51, YKT6, YMC2, YMX6, YNK1, YPT1,
YPT7, YWP1, ZCF32

Microarray analysis - WT vs TF Deletion (indirect evidence; PMID 18653474). Strain CaI8+CIp10. Condition: Cells were cultured in 50 ml SC-pH3.0 to a cell density of 1x10^7 cells per ml and then treated with 20 mM acetic acid for 300 min. Transcription factor gene deletion. Genes positively regulated (667):
ABP1, ABZ1, ACC1, ACS1, ACT1, ADA2, ADE17, ADE2, ADE5,7, ADH2, AHP1, AHR1, ALD5, ALK2, ALO1, ALR1, ALS5, ALS9, ALT1, AMO2, AMS1, APA2, APE2, APE3, ARA1,
ARG81, ARO3, ARO7, ARO8, ARP4, ASE1, ASK1, ASR2, AXL1, BAT21, BEM1, BFA1, BLM3, BMT4, BNA4, BNI4, BUB1, BUD21, C1_00570C_A, C1_00660C_A, C1_00880W_A, HOT1, C1_01530C_A, C1_01590C_A, NRI2,
C1_01950C_A, C1_02040C_A, C1_02160W_A, C1_02320C_A, C1_02430C_A, C1_02440C_A, MNN43, C1_02830W_A, C1_02960C_A, TCB3, C1_03360W_A, BST1, C1_04340C_A, C1_04460C_A, C1_05520W_A, C1_05720W_A, C1_05950C_A, C1_06270W_A, C1_07050C_A, C1_07440W_A, C1_07790C_A, NUO4, OSH2, C1_08240C_A, C1_08630W_A,
C1_09020W_A, C1_09070W_A, C1_09340C_A, C1_09520C_A, C1_09540W_A, C1_09650W_A, C1_09790C_A, C1_09810W_A, C1_10200C_A, C1_10230C_A, C1_10520W_A, C1_11200W_A, C1_11370C_A, C1_11390W_A, C1_11690W_A, C1_11790W_A, C1_11860W_A, C1_12060C_A, POM1, C1_12180C_A, C1_12330W_A, C1_12370W_A, RIB7, C1_12880C_A, C1_13250W_A,
C1_13430C_A, C1_13750C_A, C1_14050C_A, RSC8, C1_14520W_A, C2_00270C_A, C2_00290W_A, C2_00860C_A, C2_00900W_A, C2_01220W_A, C2_01230W_A, C2_01530C_A, C2_01540W_A, C2_01660C_A, C2_01730W_A, C2_01750C_A, C2_01900C_A, C2_02040W_A, C2_02050C_A, ZRT3, C2_02420C_A, C2_02520W_A, C2_02720W_A, MUD2, C2_02960C_A,
C2_03140C_A, C2_03630W_A, C2_03760C_A, C2_03830W_A, C2_03910C_A, C2_04400W_A, C2_04850C_A, C2_05060C_A, C2_05080C_A, C2_05130W_A, C2_05570C_A, C2_05900W_A, C2_05910W_A, C2_06430C_A, C2_06990W_A, C2_07040W_A, C2_07080C_A, C2_07110C_A, C2_07280W_A, C2_07370W_A, C2_08950W_A, C2_09180W_A, RHA1, C2_09860C_A, C2_09880C_A,
C2_09920W_A, C2_09930W_A, C2_09980W_A, C2_10130W_A, C3_00360W_A, C3_00790W_A, EIS1, C3_01180C_A, C3_01510W_A, C3_01590W_A, C3_01640C_A, PAL1, STH1, C3_03150W_A, C3_03260W_A, C3_03370C_A, C3_03410C_A, C3_04040W_A, C3_04370C_A, C3_05320W_A, C3_05760W_A, C3_05880C_A, C3_05940C_A, C3_06040W_A, C3_06240C_A,
C3_06260C_A, C3_06290W_A, C3_06680C_A, C3_06700C_A, TAF12, C3_06830C_A, C3_06920W_A, C3_07070C_A, C3_07110W_A, C3_07400W_A, C3_07450C_A, C3_07460W_A, C3_07570C_A, RAD4, C4_00060W_A, C4_00190W_A, C4_00320C_A, C4_00410W_A, C4_00710W_A, C4_00840W_A, C4_01020C_A, C4_01130C_A, C4_01220C_A, C4_01310W_A, C4_01720C_A,
C4_02620C_A, C4_02820W_A, C4_03140C_A, C4_03490C_A, C4_03720C_A, C4_04660C_A, C4_04870C_A, C4_05160C_A, C4_05180C_A, C4_05260W_A, C4_05330C_A, C4_05390W_A, SEG1, C4_05740C_A, C4_06210C_A, TCA17, C4_06650W_A, C4_06810C_A, C4_06860C_A, C4_07130W_A, C5_00250C_A, C5_00400C_A, C5_00610C_A, C5_01300C_A, C5_01310W_A,
C5_01410C_A, C5_01430C_A, C5_01490C_A, C5_02280C_A, SRG1, C5_02500C_A, C5_02680W_A, C5_02810W_A, C5_03030W_A, C5_03150W_A, C5_03370C_A, C5_04180W_A, C5_04300C_A, C5_04610W_A, C5_04720C_A, C5_04940W_A, C5_04990W_A, C5_05360C_A, C6_00290W_A, C6_00430C_A, AIP5, C6_01220C_A, C6_01470W_A, C6_01950C_A, C6_02160W_A,
C6_02380W_A, C6_02450W_A, C6_02560W_A, C6_02880W_A, C6_03430C_A, C6_03740W_A, C6_03910C_A, C6_04140C_A, C6_04290W_A, C6_04510C_A, INP52, C7_01280C_A, C7_01430C_A, C7_01440W_A, C7_01480W_A, C7_01500W_A, C7_01720W_A, C7_01740C_A, MCP1, C7_01940C_A, C7_02090C_A, C7_02370W_A, C7_02430C_A, C7_02780W_A, C7_02960C_A,
SAP190, C7_03040W_A, C7_03140W_A, C7_03160W_A, C7_03270W_A, C7_03400C_A, C7_03410C_A, C7_03840W_A, C7_04150W_A, C7_04170W_A, CAP1, CAR1, CAS5, CAT1, CBK1, CBP1, CCC1, CDC20, CDC21, CDC34, CDC39, CDC46, CDC48, CDC55, CDC60,
CDG1, CDH1, CDR4, CHC1, CHS4, CHS6, CHT4, CLB2, CLN3, CMP1, CPA2, CPH1, CRG1, CRN1, CRP1, CRZ1, CRZ2, CR_00060C_A, CR_01320C_A, PRP24, CR_02430C_A, CR_02500W_A, CR_02590C_A, NUE1, CR_02670C_A,
CR_02770C_A, CR_02780W_A, ATG13, CR_02970C_A, CR_03160W_A, CR_03530W_A, ARP5, CR_04310C_A, CR_04330W_A, CR_04460C_A, CR_04920W_A, CR_04980C_A, SAP155, CR_05900W_A, CR_05980W_A, CR_06260W_A, CR_06320C_A, CR_06570C_A, CR_06580W_A, CR_06620W_A, CR_06680C_A, SMB1, CR_07830C_A, CR_07840C_A, CR_07870W_A,
CR_08170C_A, CR_08940W_A, CR_09100C_A, CR_09150W_A, CR_09330C_A, PRP4, CR_09590W_A, CR_10230W_A, CR_10470C_A, CST20, CTA4, CTA6, CTA8, CTM1, CUE5, CWC22, CYB2, CYC1, DAK2, DCK2, DDR48, DFG5, DFR1, DIP2, DRE2,
DSE1, DUO1, DUR1,2, EBP7, ECM15, ECM17, ECM21, ECM22, EFG1, ELF1, ENA21, ENT3, ERF1, ERG1, ERG10, ERG7, ESC4, EXG2, FAA2, FAA4, FAB1, FAS1, FAS2, FAT1, FAV3,
FCR3, FDH3, FET34, FET99, FGR10, FGR22, FGR32, FGR38, FRP3, FRS1, FUN31, GAC2, GAD1, GAP1, GBP2, GCD6, GCN4, GDB1, GDH3, GFA1, GIN1, GLC7, GLK1, GLN1, GLO1,
GLT1, GPD1, GPR1, GPT1, GPX1, GRR1, GRS1, GSP1, GSY1, GTR1, GUT2, GYP7, GYP8, HAL9, HAP31, HAP41, HEM13, HEX1, HGT1, HIP1, HIS5, HOM2, HRR25, HSK3, HSL1,
HSM3, HSP104, HSP60, HSP70, HSP78, HSP90, HST7, HUT1, HXK2, HYM1, HYR1, IDP1, IFE2, IFF6, IFM3, ILV1, ILV2, IML2, IRA2, KAP120, LAB5, LIP7, LIP9, LRG1, LSP1,
LYS21, LYS22, LYS9, MAL2, MBP1, MCM2, MDG1, MED11, MED15, MED20, MED4, MED5, MEP1, MET1, MET10, MET18, MIS11, MNN9, MOH1, MSN4, MSS116, MUQ1, NAB3, NAP1, NDT80,
NMD5, NPR2, NRP1, NSP1, NTH1, NUP, NUP188, NUP82, NUP85, OFD1, OPY2, ORC4, OSM1, OYE23, PAN3, PCD1, PCL1, PCL5, PCL7, PCT1, PDB1, PDC2, PDE2, PDK2, PEP1,
PEP8, PEX3, PFK1, PFK2, PGA22, PGA23, PGA63, PGI1, PGM2, PHM7, PHO100, PHO4, PIN4, PIR1, PKC1, PKH2, POL3, POL32, POP3, PPE1, PRE5, PRN3, PRP13, PSD2, PSF1,
RAD16, RAD51, RAD52, RAT1, RFC3, RCH1, RDH54, RFG1, RGS2, RHB1, RHR2, RIM101, RIM15, RIX7, RLI1, RNR21, RNR22, ROB1, ROD1, RPL3, RPL82, RPL8B, RPN5, RPN7, RPP0,
RSP5, RTG1, RTS1, RVS162, RVS167, SAC6, SAP3, SAP4, SAP6, SAP9, SBP1, SEC27, SEC7, SEO1, SFI1, SFP1, SFU1, SIN3, SIR2, SKN2, KER1, SMC6, SMM1, SMP2, SNF1,
SNF2, SNF5, SNG4, SNT1, SPE2, SPT10, SPT6, SRB1, SRB9, SSK2, SSU1, STP2, STT4, SUI3, SUT1, TAL1, TCO89, TFB3, TFP1, THR4, TIF3, TIF4631, TIM23, TIP120, TLG2,
TOM1, TOR1, TPD3, TPI1, TPK2, TPS3, TRP5, TRX2, TUP1, TUS1, TYE7, UBI4, UBR1, UGA1, UGA2, UGA32, UGT51C1, URA1, URE2, URK1, UTP22, VAC7, VAC8, VMA2, VPS13,
VPS27, VPS41, VRP1, WAR1, WOR4, XYL2, YAE1, YCK2, YHB1, YME1, ZCF2, ZCF23, ZCF24, ZCF27, ZCF29, ZCF30, ZDS1

Regulon: MNL1 regulon
Systematic name: CR_07450C_A
Product: Mnl1p
